One subsystem of iAF692, a genome-scale metabolic model of Methanosarcina barkeri str. Fusaro: 8 reactions and 5 genes.

reaction | equation | compartment | EC | gene rule | PMID
3-methyl-2-oxobutanoate hydroxymethyltransferase | 3-Methyl-2-oxobutanoate + H2O + 5,10-Methylenetetrahydrofolate -> 2-Dehydropantoate + 5,6,7,8-Tetrahydrofolate | cytosol | 2.1.2.11 | - | -
2-dehydropantoate 2-reductase | 2-Dehydropantoate + H+ + NADPH -> NADP+ + (R)-Pantoate | cytosol | 1.1.1.169 | - | -
Pantothenate synthase | Beta-Alanine + ATP + (R)-Pantoate -> AMP + H+ + (R)-Pantothenate + Diphosphate | cytosol | 6.3.2.1 | Mbar_A3254 | -
Pantothenate kinase | ATP + (R)-Pantothenate -> D-4'-Phosphopantothenate + ADP + H+ | cytosol | 2.7.1.33 | Mbar_A3255 | -
Phosphopantothenate-cysteine ligase | D-4'-Phosphopantothenate + CTP + L-Cysteine -> N-((R)-4-Phosphopantothenoyl)-L-cysteine + CMP + H+ + Diphosphate | cytosol | 6.3.2.5 | Mbar_A3256 | -
Phosphopantothenoylcysteine decarboxylase | N-((R)-4-Phosphopantothenoyl)-L-cysteine + H+ -> CO2 + Pantetheine 4'-phosphate | cytosol | 4.1.1.36 | Mbar_A3256 | -
Pantetheine-phosphate adenylyltransferase | ATP + H+ + Pantetheine 4'-phosphate -> Dephospho-CoA + Diphosphate | cytosol | 2.7.7.3 | Mbar_A2339 | -
Dephospho-CoA kinase | ATP + Dephospho-CoA -> ADP + CoA + H+ | cytosol | 2.7.1.24 | Mbar_A0975 | -

Genes: Mbar_A0975, Mbar_A2339, Mbar_A3254, Mbar_A3255, Mbar_A3256

Subsystem: Coenzyme A Biosynthesis